IGKV1D-12: pathway-derived functional interactions
Reactome functional interaction network. Organism: Homo sapiens.

- IGKV1D-12 acts on [catalysis, same complex, shared input] VAV2, VAV3.
- IGKV1D-12 acts on [catalysis] C2, C4A, C4B, GAB2, GRAP2, ITK, LAT, LAT2, LCP2, PRKCQ, RAC1, SHC1, TEC.
- IGKV1D-12 acts on and is acted on by [activation, catalysis, same complex, shared input] C1QA, C1QB, C1QC.
- IGKV1D-12 acts on and is acted on by [catalysis, same complex, shared input] BLNK, BTK, CD247, CD3G, CD79A, CD79B, FCGR1A, FCGR2A, FCGR3A, GRB2, IGHD, IGHG1, IGHG2, IGHG3, IGHG4, IGHM, IGHV, IGHV1-2, IGHV1-46, IGHV1-69, IGHV2-5, IGHV2-70, IGHV3-11, IGHV3-13, IGHV3-23, IGHV3-30, IGHV3-33, IGHV3-48, IGHV3-53, IGHV3-7, IGHV3-9, IGHV4-34, IGHV4-39, IGHV4-59, IGHV7-81, IGKC, NCK1, PLCG1, PLCG2, SH3KBP1, SOS1, VAV1.
- IGKV1D-12 acts on and is acted on by [catalysis, shared input] IGKV1-12, IGKV1-16, IGKV1-17, IGKV1-33, IGKV1-39, IGKV1-5, IGKV1D-16, IGKV2-29, IGKV2-30, IGKV2D-28, IGKV2D-30, IGKV2D-40, IGKV3-11, IGKV3-15, IGKV3-20, IGKV3D-20, IGKV4-1, IGKV5-2, IGLC1, IGLC2, IGLC3, IGLC6, IGLC7, IGLV, IGLV1-40, IGLV1-44, IGLV1-47, IGLV1-51, IGLV2-11, IGLV2-14, IGLV2-23, IGLV2-8, IGLV3-1, IGLV3-19, IGLV3-21, IGLV3-25, IGLV3-27, IGLV6-57, IGLV7-43, V1-11, V1-13, V1-16, V1-20, V1-3, V1-5, V1-7, V1-9, V2-11, V2-15, V2-17, V2-19, V2-8, V3-2, V3-3, V3-4, V4-1, V4-2, V4-6, V5-1, V5-4, V5-6.
- IGKV1D-12 inhibits (-) and is acted on by [catalysis, inhibition, same complex] LYN.
- IGKV1D-12 inhibits (-) and is acted on by [catalysis, inhibition] BLK, FYN.
- IGKV1D-12 is acted on by [activation] CRP.
- IGKV1D-12 is acted on by [catalysis, inhibition, same complex, shared input] SYK.
- IGKV1D-12 is acted on by [catalysis] FGR, HCK, SRC, YES1.
- IGKV1D-12 is functionally linked, without direction, to [same complex, same reaction, shared input] CD22, PTPN6.
- IGKV1D-12 is functionally linked, without direction, to [same complex, shared input] CRK, DOCK1, ELMO1, ELMO2, FCAMR, FCER1A, FCER1G, FCGR2B, MS4A2, PIK3CA, PIK3CB, PIK3R1, PIK3R2, SERPING1.
- IGKV1D-12 is functionally linked, without direction, to [same complex] AMBP, C1R, C1S, IGHA1, IGHA2, IGHE, JCHAIN.
- IGKV1D-12 is functionally linked, without direction, to [shared input] ACTR2, ACTR3, ARPC1A, ARPC1B, ARPC2, ARPC3, ARPC4, ARPC5, MYH2, MYO1C.